Pathway figure: Molecular insights into desmoid tumors
Paper: Molecular insights into desmoid tumors. Nam Bui, et al. Oncotarget. 2017 Oct 31;8(53):90608-90609. PMC5710859, F1
Candidate Homo sapiens genes, from OCR of the figure and alias matching: JAG1, FAP, APC, GSK3B, CTNNB1, HES1, TCF4
Candidate Mus musculus genes, from OCR of the figure and alias matching: Jag1, Fap, Apc, ap, Gsk3b, Ctnnb1, Hes1, Tcf4

Caption: A. APC mediated β-catenin degradation. B. Canonical Wnt activation leading to β-catenin accumulation. C. APC inactivation leading to β-catenin accumulation D. Notch signaling crosstalks with Wnt pathway, inhibited by γ-secretase inhibitors.
